Reactions and enzymes of one metabolic pathway
1. L-Fuculose 1-phosphate = glycerone phosphate + (S)-lactaldehyde
   enzyme: L-fuculose-phosphate aldolase (EC 4.1.2.17) [Escherichia coli K-12 fucA]
   note: natural substrates
   ids: KEGG R02262; MetaCyc FUCPALDOL-RXN; SABIO-RK 2229; BRENDA BR348
2. (S)-lactaldehyde + oxidized factor 420 = methylglyoxal + reduced factor 420
   enzyme: secondary-alcohol dehydrogenase (coenzyme-F420) (EC 1.1.98.5)
   note: natural substrates, generic, protein
   ids: MetaCyc RXN-10064
3. D-glyceraldehyde 3-phosphate = enolaldehyde + phosphate
   enzyme:  (EC 4.2.3)
   note: This reaction is a less-well known activity of |FRAME: EC-5.3.1.1| |CITS: [2021650]|. The product, |FRAME: CPD-10807|, spontaneously transforms into |FRAME: METHYL-GLYOXAL|.  This elimination reaction is slow relative to the isomerization reaction and was detected only by chance in experiments where the substrate was incubated with large concentrations of the enzyme. However, since the enzyme is present at very high cellular concentrations, the elimination reaction could still generate significant concentrations of cellular methylglyoxal.; natural substrates
   ids: MetaCyc RXN-8075
4. (S)-lactaldehyde + NAD+ + H2O = (S)-lactate + NADH + H+
   enzyme: lactaldehyde dehydrogenase (EC 1.2.1.22) [Escherichia coli K-12 aldA]; aldehyde dehydrogenase (NAD+) (EC 1.2.1.3) [Homo sapiens ALDH1A1, ALDH1B1, ALDH3A2, ALDH3B2, ALDH7A1, ALDH9A1, ALDH2; Mus musculus Aldh1a1, Aldh1a7, Aldh1b1, Aldh3a2, Aldh3b2, Aldh3b3, Aldh7a1, Aldh9a1, Aldh2; Saccharomyces cerevisiae S288C ALD2, ALD3, HFD1; Arabidopsis thaliana ALDH22A1, ALDH2B4, ALDH2B7, ALDH2C4, ALDH3F1, ALDH3H1, ALDH3I1, ALDH7B4; Bacillus subtilis subsp. subtilis str. 168 ywdH, aldX, dhaS, aldY]
   note: natural substrates
   ids: KEGG R01446; MetaCyc LACTALDDEHYDROG-RXN; SABIO-RK 164; BRENDA BR29393
5. enolaldehyde + H+ = methylglyoxal
   enzyme: no enzyme assigned; spontaneous reaction (EC 0.0.0.0)
   note: |FRAME: EC-5.3.1.1|, catalyzes the formation of the |FRAME: GAP|, and this intermediate, unavoidably, breaks down to an |FRAME: CPD-10807| that then tautomerizes to |FRAME: METHYL-GLYOXAL| |CITS: [2021650]|.; natural substrates
   ids: MetaCyc RXN-10054; BRENDA BR52893
Gene names in square brackets are Swiss-Prot proteins with that EC number.

Pathway: lactate biosynthesis (archaea) (MetaCyc pathway; reactions matched in BKMS-react)